Pathway figure: SQOR in diseases across systems
Paper: SQOR as a metabolic rheostat of H2S: structure, redox homeostasis, and disease therapy. Ming-Hui Peng, et al. Front Cell Dev Biol. 2025;13(NA). PMC12589024, F3
Possible Homo sapiens genes, matched automatically to the figure's text: SQOR, NLRP3, BAX, ASB1

Caption: Role of SQOR in diseases across systems. (A) Nervous system: SQOR deficiency or mutation causes H2S accumulation, blocks mitochondrial electron transfer, decreases adenosine triphosphate (ATP), elevates reactive oxygen species (ROS), activates the NOD-like receptor thermal protein domain-associated protein 3 (NLRP3) inflammasome and leads to neuronal damage and inflammation, as in Leigh syndrome and ischemic stroke. (B) Cardiovascular system: during ischemia-reperfusion, SQOR activation enhances nuclear factor erythroid 2-related factor 2 (Nrf2)-dependent antioxidant gene expression and ROS clearance; in chronic heart failure, SQOR is ubiquitinated and degraded, leading to excess H2S and myocardial fibrosis. (C) Renal system: loss of SQOR in renal tubular cells causes mitochondrial damage, release of mitochondrial DNA (mtDNA) and activation of the cyclic GMP-AMP synthase-stimulator of interferon genes (cGAS-STING) pathway, inducing interferon (IFN) production and renal interstitial fibrosis. (D) Gastrointestinal system: in early colorectal cancer (CRC), SQOR maintains electron transport chain (ETC.) function and supports epithelial barrier integrity, whereas in advanced CRC, SQOR downregulation and increased H2S promote metastasis. (E) Bone and metabolic system: in steroid-induced osteonecrosis of the femoral head (SONFH), upregulated SQOR causes energy metabolism disorder (ATP↓, ROS↑) and an imbalance between B-cell lymphoma 2 (BCL-2) and BCL-2-associated X protein (BAX), contributing to osteonecrosis. (F) Reproductive system: under normal conditions, ankyrin repeat and SOCS box protein 1 (ASB1)-mediated K48-linked polyubiquitination maintains SQOR at appropriate levels to support normal sperm development; ASB1 knockout increases SQOR, elevates H2S and ROS, damages sperm DNA and leads to male infertility. SQOR, sulfide:quinone oxidoreductase; H2S, hydrogen sulfide; ATP, adenosine triphosphate; ROS, reactive oxygen species; NLRP3, NOD-like receptor thermal protein domain-associated protein 3; Nrf2, nuclear factor erythroid 2-related factor 2; mtDNA, mitochondrial deoxyribonucleic acid; cGAS-STING, cyclic GMP-AMP synthase-stimulator of interferon genes; IFN, interferon; CRC, colorectal cancer; ETC., electron transport chain; SONFH, steroid-induced osteonecrosis of the femoral head; BCL-2, B-cell lymphoma 2; BAX, B-cell lymphoma-2-associated X protein; ASB1, ankyrin repeat and SOCS box protein 1; GSH, glutathione; SOD, superoxide dismutase
